Pathway figure: Non-linearity of Metabolic Pathways Critically Influences the Choice of Machine Learning Model
Paper: Non-linearity of Metabolic Pathways Critically Influences the Choice of Machine Learning Model. Ophélie Lo-Thong-Viramoutou, et al. Front Artif Intell. 2022;5:744755. PMC9226554, F11

Caption: Decision-making support for the construction of metabolic pathway models using machine learning methods.
